EC 2.3.1.166: 2alpha-hydroxytaxane 2-O-benzoyltransferase

Other names: 2-debenzoyl-7,13-diacetylbaccatin III-2-O-benzoyl transferase; benzoyl-CoA:taxane 2alpha-O-benzoyltransferase
Class: Transferases (EC 2.-.-.-) > Acyltransferases (EC 2.3.-.-) > Transferring groups other than amino-acyl groups (EC 2.3.1.-)
Reaction catalysed:
- 10-deacetyl-2-debenzoylbaccatin III + benzoyl-CoA = 10-deacetylbaccatin III + CoA
Rhea reactions: 10-deacetyl-2-debenzoylbaccatin III + benzoyl-CoA = 10-deacetylbaccatin III + CoA (RHEA:18741)
Comments:
- The enzyme was studied using the semisynthetic substrate 2-debenzoyl-7,13-diacetylbaccatin III.
- It will not acylate the hydroxy group at 1beta, 7beta, 10beta or 13alpha of 10-deacetylbaccatin III, or at 2alpha or 5alpha of taxa-4(20),11-diene-2alpha,5alpha-diol.
Pathways recorded on its proteins:
- Alkaloid biosynthesis; taxol biosynthesis; baccatin III from 10-deacetyl-2-debenzoylbaccatin III (2)

Swiss-Prot proteins (2 in 2 organisms):
- Taxus chinensis (Chinese yew) (Taxus wallichiana var. chinensis): TBT (A0AA38GTP3)
- Taxus cuspidata (Japanese yew): TBT (Q9FPW3)
